L-arginine biosynthesis in Shewanella sp. (strain ANA-3)

Class: Amino-acid biosynthesis

Regulator: Arginine repressor, gene argR (Shewana3_3510), UniProt A0L114
  Location: Cytoplasm
  Function: Regulates arginine biosynthesis genes.

Sub-pathway: L-arginine from L-ornithine and carbamoyl phosphate
Step 2 of 3: Argininosuccinate synthase, gene argG (Shewana3_3902), UniProt A0L251, EC 6.3.4.5
  L-citrulline + L-aspartate + ATP = 2-(N(omega)-L-arginino)succinate + AMP + diphosphate + H(+) [RHEA:10932]
  Location: Cytoplasm
  Evidence for the pathway: by sequence model
Step 3 of 3: Argininosuccinate lyase, gene argH (Shewana3_3901), UniProt A0L250, EC 4.3.2.1
  2-(N(omega)-L-arginino)succinate = fumarate + L-arginine [RHEA:24020]
  Location: Cytoplasm
  Evidence for the pathway: by sequence model

Sub-pathway: N(2)-acetyl-L-ornithine from L-glutamate
Step 2 of 4: Acetylglutamate kinase, gene argB (Shewana3_3904), UniProt A0L253, EC 2.7.2.8
  N-acetyl-L-glutamate + ATP = N-acetyl-L-glutamyl 5-phosphate + ADP [RHEA:14629]
  Location: Cytoplasm
  Function: Catalyzes the ATP-dependent phosphorylation of N-acetyl-L-glutamate.
  Evidence for the pathway: by sequence model
Step 3 of 4: N-acetyl-gamma-glutamyl-phosphate reductase, gene argC (Shewana3_3905), UniProt A0L254, EC 1.2.1.38
  N-acetyl-L-glutamate 5-semialdehyde + phosphate + NADP(+) = N-acetyl-L-glutamyl 5-phosphate + NADPH + H(+) [RHEA:21588]
  Location: Cytoplasm
  Function: Catalyzes the NADPH-dependent reduction of N-acetyl-5-glutamyl phosphate to yield N-acetyl-L-glutamate 5-semialdehyde.
  Evidence for the pathway: by sequence model
